Pathway: glycine biosynthesis
Organism: Mycoplasma mobile (strain ATCC 43663 / 163K / NCTC 11711) (Mesomycoplasma mobile)

Class: Amino-acid biosynthesis

Sub-pathway: glycine from L-serine
Step 1 of 1: Serine hydroxymethyltransferase, gene glyA (MMOB4710), UniProt Q6KHH3, EC 2.1.2.1
  (6R)-5,10-methylene-5,6,7,8-tetrahydrofolate + glycine + H2O = (6S)-5,6,7,8-tetrahydrofolate + L-serine [RHEA:15481]
  Cofactors: pyridoxal 5'-phosphate
  Location: Cytoplasm
  Function: Catalyzes the reversible interconversion of serine and glycine with tetrahydrofolate (THF) serving as the one-carbon carrier. This reaction serves as the major source of one-carbon groups required for the biosynthesis of purines, thymidylate, methionine, and other important biomolecules. Also exhibits THF-independent aldolase activity toward beta-hydroxyamino acids, producing glycine and aldehydes, via a retro-aldol mechanism.
  Evidence for the pathway: by sequence model
